Pathway figure: Auxin Interactions with Other Hormones in Plant Development
Paper: Auxin Interactions with Other Hormones in Plant Development. Serina M. Mazzoni-Putman, et al. Cold Spring Harb Perspect Biol. 2021 Oct;13(10):a039990. PMC8485746, F2
Candidate Homo sapiens genes, from OCR of the figure and alias matching: PIN1

Caption: Auxin interactions with other hormones in roots. (A) Hormone interactions regulating auxin biosynthesis, transport, and signaling during lateral root (LR) formation and root meristem maintenance. The minus sign signifies repression of the root processes by the hormones listed on the left side of the root. The plus sign signifies promotion of the root processes by the hormones listed on the right side of the root. (B) Molecular network of the hormone interactions mediating LR formation. Abscisic acid (ABA) induces LR growth through PYL8. The interaction of PYL8, PYL9, with MYB77 promotes the crosstalk with the auxin signaling pathway via ARF7 and ARF19. ABA up-regulates the expression of ABI4, which represses the expression of PIN1 to modify auxin transport. The negative effect of this network on LR formation can be reinforced by the cytokinin (CK)-mediated repression of PIN1 or weakened by auxin-mediated inhibition of ABI4. Ethylene induces the expression of PIN3 and PIN7, which reduce the local accumulation of auxin in the LR initiation sites, and thereby decrease LR formation. Jasmonate (JA) boosts the formation of LRs by inducing the expression of ERF109, which promotes auxin biosynthesis by up-regulating the expression of ASA1 and YUC2. Brassinosteroid (BR) has a positive effect on the formation of LRs by inducing the expression of PIN2 and PIN4. (C) Molecular network of hormone interactions in root meristem maintenance. Ethylene (ET) induces auxin transport and biosynthesis, promoting the accumulation of auxin and enabling root meristem maintenance. Auxin dampens the negative effect of the EBFs on ET, reinforcing meristem function. CK and gibberellic acid (GA) have opposite effects on meristem maintenance by increasing and decreasing the activity of ARR1/ARR12 CK signaling components, respectively, which in turn represses the expression of PINs through SHY2 and DAR2. The JA-mediated repression of PLTs reduces the expression of the YUCs and lowers the production of auxin, thus negatively affecting root meristem maintenance. Arrowheads and blunt arrows represent positive and negative regulation, respectively. Solid and interrupted lines in panel A are used to depict direct and indirect effects, respectively. A dash between two proteins in panel B indicates direct physical interaction. Hormones, protein/genes in these hormonal pathways, and their actions are denoted by the following color pallet, ABA is orange, BR is turquoise, CK is blue, ET is gray, GA is green, IAA is red, JA is brown, salicylic acid (SA) is purple, and strigolactone (SL) is pink. Black is used to depict genes/proteins that do not belong to a specific hormone pathway, as well as the developmental processes the network regulates.
